IL12A: innate immunity interactions
Curated in InnateDB. Organism: Homo sapiens.

Complex of 3 interactors (physical association; IL12A dna). competition binding, fibroblast, kidney, PMID 7911493; competition binding, fibroblast, kidney, PMID 8943050; fluorescence-activated cell sorting, PMID 11114383
Complex of 3 interactors (physical association; IL12A dna). competition binding, fibroblast, kidney, PMID 8943050
Disulfide bond between IL12B and IL12A (disulfide bond). x-ray crystallography, PMID 10899108
EBI3 interacts with IL12A (physical association; IL12A dna). anti tag coimmunoprecipitation, B cell, B-lymphoblastoid cell line, PMID 9342359; anti bait coimmunoprecipitation, PMID 18033300
IL12A interacts with IRF9 (physical association; IL12A dna). affinity chromatography technology, monocyte, blood, PMID 19164128
IL12A interacts with Irf1 (physical association; IL12A dna). affinity chromatography technology, macrophage, ascites, PMID 15489234; unspecified method, PMID 14568984
IL12A interacts with Irf1 (transcriptional regulation; Irf1 dna, IL12A dna). affinity chromatography technology, macrophage, ascites, PMID 14568984
IL12A interacts with STAT1 (physical association; IL12A dna). affinity chromatography technology, monocyte, blood, PMID 19164128
IL12A interacts with Zfp668 (transcriptional regulation; IL12A dna). affinity chromatography technology, macrophage, ascites, PMID 15539151; electrophoretic mobility shift assay, PMID 15539151
IL12B interacts with IL12A (physical association; IL12A dna). coimmunoprecipitation, PMID 10779781; comigration in non denaturing gel electrophoresis, fibroblast, kidney, PMID 7527811
IL12B physically interacts with IL12A (physical interaction; IL12A dna). x-ray crystallography, PMID 10899108
IRF1 interacts with IL12A (physical association; IL12A dna). affinity chromatography technology, monocyte, blood, PMID 19164128; chromatin immunoprecipitation assays, monocyte, blood, PMID 15489234; chromatin immunoprecipitation assays, dendritic cell, peripheral blood mononuclear cell, PMID 18316378; chromatin immunoprecipitation assays, monocyte, peripheral blood, PMID 14568984
IRF3 interacts with IL12A (physical association; IL12A dna). affinity chromatography technology, monocyte, blood, PMID 19164128
IRF3 physically interacts with IL12A (physical interaction; IL12A dna). chromatin immunoprecipitation assays, dendritic cell, monocyte, PMID 16219795
IRF4 interacts with IL12A (physical association; IL12A dna). affinity chromatography technology, monocyte, blood, PMID 19164128
IRF5 interacts with IL12A (physical association; IL12A dna). affinity chromatography technology, monocyte, blood, PMID 19164128
IRF5 interacts with IL12A (transcriptional regulation). chromatin immunoprecipitation assay, macrophage, peripheral blood, PMID 21240265
IRF7 interacts with IL12A (physical association; IL12A dna). affinity chromatography technology, monocyte, blood, PMID 19164128
IRF8 interacts with IL12A (physical association; IL12A dna). affinity chromatography technology, monocyte, blood, PMID 19164128; chromatin immunoprecipitation assays, monocyte, blood, PMID 15489234; chromatin immunoprecipitation assays, dendritic cell, peripheral blood mononuclear cell, PMID 18316378
NFKB1 interacts with IL12A (physical association; IL12A dna). affinity chromatography technology, monocyte, blood, PMID 19164128
REL interacts with IL12A (physical association; IL12A dna). chromatin immunoprecipitation assays, dendritic cell, bone marrow, PMID 19122653; chromatin immunoprecipitation assay, dendritic cell, peripheral blood, PMID 20876114
REL physically interacts with IL12A (physical interaction; IL12A dna). chromatin immunoprecipitation assays, immature myeloid dendritic cell, peripheral blood mononuclear cell, PMID 12820969
RELA interacts with IL12A (physical association; IL12A dna). affinity chromatography technology, monocyte, blood, PMID 19164128; chromatin immunoprecipitation assays, dendritic cell, bone marrow, PMID 19122653; chromatin immunoprecipitation assay, dendritic cell, peripheral blood, PMID 20876114
SP1 interacts with IL12A (physical association; IL12A dna). electrophoretic mobility supershift assay, dendritic cell, peripheral blood mononuclear cell, PMID 12576336
STAT2 interacts with IL12A (physical association; IL12A dna). affinity chromatography technology, monocyte, blood, PMID 19164128